Candidate Homo sapiens genes, from OCR of the figure and alias matching: NLRP3, XIAP, NLRC4, CDC42, WDR1

Caption: Monogenic SAIDs with chronic elevation of serum IL-18 and the relevant inflammasomes. NLRC4-AID is caused by gain-of-function mutations in the NLRC4 gene and is characterized by a high incidence of macrophage activation syndrome. The chronic nature of IL-18 elevation observed in XIAP deficiency primarily depends on the NLRP3 inflammasome, whereas an inflammasome-independent pathway may in part have a role in mature IL-18 overproduction. Pyrin inflammasome is associated with IL-18-mediated autoinflammation in actin remodeling defects such as CDC42 C-terminal disease, PSTPIP1-associated inflammatory diseases (PAID), and WDR1 deficiency. Pyrin may serve as a sensor for actin-cytoskeleton dynamics. NLRP3 involvement is also observed in several subtypes of PAID such as PAPA syndrome and PAMI syndrome. SAIDs, systemic autoinflammatory diseases; CDC42, cell division cycle 42; IL, interleukin; NLRC4-AID, NLR family caspase activation and recruitment domain-containing protein 4-associated autoinflammatory disease; NLRP3, NLR family pyrin domain containing 3; PAMI, PSTPIP1-associated myeloid-related proteinemia inflammatory; PAPA, pyogenic sterile arthritis, pyoderma gangrenosum, and acne; PSTPIP1, proline-serine-threonine phosphatase-interacting protein 1; WDR1, WD repeat-containing domain 1; XIAP, X-linked inhibitor of apoptosis.
Paper: Immune-mediated inflammatory diseases with chronic excess of serum interleukin-18. Hanae Miyazawa, et al. Front Immunol. 2022;13:930141. PMC9358977, F2
Pathway figure: Immune-mediated inflammatory diseases with chronic excess of serum interleukin-18
